# hsa-miR-6767-3p

Organism: Mus musculus
Source: miRTarBase
Content: experimentally tested microRNA to target interactions; genes are those of the organism named

Weak evidence from HITS-CLIP聽, PMID 24038734 (2):
- Slc1a5 (solute carrier family 1 (neutral amino acid transporter), member 5)
- Slfn5 (schlafen 5)
